Plxdc1 (MGI:MGI:1919574)
Organism: Mus musculus
Type: Gene Ontology causal activity model

Other statements:
- Plxdc1 (located in plasma membrane) [PMID 11559528]
- Plxdc1 (part of signaling receptor complex) [PMID 23382219]